Thrb, thyroid hormone receptor beta (Rattus norvegicus)
=======================================================

Lipid-related gene in the LIPID MAPS Proteome Database (LMP012441). Gene ID 24831. UniProt Q3HW36.

Synonyms: ERBA2; Nr1a2; T3rec; TRbeta; RATT3REC; C-erba-beta;
Alternate names: thyroid hormone receptor beta; c-erbA-2; TRbeta2Delta; thyroid hormone receptor beta 3; thyroid hormone receptor beta2delta; nuclear receptor subfamily 1 group A member 2; thyroid hormone receptor, beta (avian erythroblastic leukemia viral (v-erb-a) oncogene homolog 2);
Map Location: 15p16
Summary: nuclear hormone receptor for triiodothyronine (T3); mediates the biological activities of thyroid hormone [RGD, Feb 2006]
Similarity: Belongs to the nuclear hormone receptor family
Similarity: Contains nuclear receptor DNA-binding domain
KEGG pathways: Neuroactive ligand-receptor interaction; Thyroid hormone signaling pathway
Reactome pathways: Gene Expression; Generic Transcription Pathway; Nuclear Receptor transcription pathway
GO function: sequence-specific DNA binding (IEA); steroid hormone receptor activity (IEA); thyroid hormone receptor activity (IEA); zinc ion binding (IEA)
GO component: nucleus (IEA)
Domains: Nuclear hormone receptor, ligand-binding; Nuclear hormone receptor, ligand-binding, core; Steroid hormone receptor; Thyroid hormone receptor; Zinc finger, NHR/GATA-type; Zinc finger, nuclear hormone receptor-type